A compound

## Properties
- Formula: C14H14O2
- Exact mass: 214.0994
- Mol weight: 214.2598

The compound described above: 4-Benzyloxybenzyl alcohol
KEGG compound C11834

## Cross-references
- CAS: 836-43-1
- PubChem: 13998
- ChEBI: 29486
- NIKKAJI: J195.110F
